Relations of Homo sapiens PRKD1 in HumanCyc, through Pathway Commons
These relations were computed from reaction records, so a cited paper may support only one of the underlying steps.

PRKD1 catalyses a step that follows the step catalysed by OGA [PMID 11788610].